MNXR201097: reaction in the MetaNetX namespace

Reaction: (3R)-3-hydroxy-10'-apo-beta-carotenal + O2 = (3R)-hydroxy-beta-ionone + 4,9-dimethyldodeca-2,4,6,8,10-pentaenedial
Mass and charge balanced.
Compounds:
- (3R)-3-hydroxy-10'-apo-beta-carotenal (MNXM1365312; chebi:177902), C27H36O2, charge 0, SMILES CC1=C(/C=C/C(C)=C/C=C/C(C)=C/C=C/C=C(C)/C=C/C=O)C(C)(C)C[C@H](O)C1
- O2 (MNXM735438; chebi:15379), O2, charge 0, SMILES O=O
- (3R)-hydroxy-beta-ionone (MNXM1370186; chebi:53173), C13H20O2, charge 0, SMILES CC(=O)/C=C/C1=C(C)C[C@@H](O)CC1(C)C
- 4,9-dimethyldodeca-2,4,6,8,10-pentaenedial (MNXM3179; chebi:53171), C14H16O2, charge 0, SMILES CC(/C=C/C=O)=C\C=C\C=C(C)\C=C\C=O

The same reaction in each source database:
- Rhea 68424: (3R)-3-hydroxy-10'-apo-beta-carotenal + O2 = 4,9-dimethyldodeca-2,4,6,8,10-pentaenedial + (3R)-hydroxy-beta-ionone
